enabled by ugp2a Drer
Organism: Danio rerio
Type: Gene Ontology causal activity model
Gene products: ugp2a, ugp2b

Activities:
1. activity of ugp2a [PMID 31820119]
   part of: larval locomotory behavior [PMID 31820119]

2. activity of ugp2b [PMID 31820119]
   part of: larval locomotory behavior [PMID 31820119]